Reaction: PMF [side 1] + hemeO [side 1] = PMF [side 2] + hemeO [side 2]
Mass and charge balanced. Transport between compartments.
Compounds:
- PMF (MNXM01; mnx:PMF), H, charge 1, SMILES [H+]
- hemeO (MNXM727785; seedM:cpd11313), C49H56FeN4O5, charge -2, SMILES C=CC1=C(C)C2=N/C1=C\C1=C(C)C(CCC(=O)[O-])=C3/C=C4\N=C(/C=C5/C(C)=C(C(O)CC/C=C(\C)CC/C=C(\C)CCC=C(C)C)/C(=C/2)N5[Fe]N13)C(C)=C4CCC(=O)[O-]

The same reaction in each source database:
- ModelSEED: H+ [outside] + hemeO [outside] = H+ [inside] + hemeO [inside]

Names: TRANS-RXNAVI-27033.ce.brachyexp.HEME_O_HEME_O

Source identifiers: ModelSEED rxn39018
MetaNetX MNXR182687
